MNXR200749: reaction in the MetaNetX namespace

Reaction: 3-O-[Rib-ol-P-Rib-ol-P-3-beta-D-GalNAc-(1->3)-beta-D-GlcNAc-(1->4)-(O-6-P-alpha-D-Man)]-Thr-[protein] (MNXM1091020) + CMP (MNXM1103302) = CDP-L-ribitol (MNXM1092685) + 3-O-[Rib-ol-P-3-beta-D-GalNAc-(1->3)-beta-D-GlcNAc-(1->4)-(O-6-P-alpha-D-Man)]-Thr-[protein] (MNXM1563272)
Not balanced or not checked.
Compounds:
- 3-O-[Rib-ol-P-Rib-ol-P-3-beta-D-GalNAc-(1->3)-beta-D-GlcNAc-(1->4)-(O-6-P-alpha-D-Man)]-Thr-[protein] (MNXM1091020; rheaG:15021)
- CMP (MNXM1103302; chebi:60377), C9H12N3O8P, charge -2, SMILES NC1=NC(=O)N([C@@H]2O[C@H](COP(=O)([O-])[O-])[C@@H](O)[C@H]2O)C=C1
- CDP-L-ribitol (MNXM1092685; chebi:57608), C14H23N3O15P2, charge -2, SMILES NC1=NC(=O)N([C@@H]2O[C@H](COP(=O)([O-])OP(=O)([O-])OC[C@@H](O)[C@@H](O)[C@@H](O)CO)[C@@H](O)[C@H]2O)C=C1
- 3-O-[Rib-ol-P-3-beta-D-GalNAc-(1->3)-beta-D-GlcNAc-(1->4)-(O-6-P-alpha-D-Man)]-Thr-[protein] (MNXM1563272; rheaG:17480)

The same reaction in each source database:
- Rhea 39867: 3-O-[Rib-ol-P-3-beta-D-GalNAc-(1->3)-beta-D-GlcNAc-(1->4)-(O-6-P-alpha-D-Man)]-Thr-[protein] + CDP-L-ribitol = 3-O-[Rib-ol-P-Rib-ol-P-3-beta-D-GalNAc-(1->3)-beta-D-GlcNAc-(1->4)-(O-6-P-alpha-D-Man)]-Thr-[protein] + CMP + H(+)
